One subsystem of OptFlux repository model iCAC490, a genome-scale metabolic model of Clostridium acetobutylicum ATCC 824: 2 reactions and 1 gene.

reaction | equation | compartment | EC | gene rule | PMID
biotin:CoA ligase (AMP-forming) | ATP + 0.63 H+ + Biotin <-> Diphosphate + Biotinyl-5'-AMP | cytoplasm | 6.2.1.11, 6.3.4.9, 6.3.4.10, 6.3.4.11 | Unassigned | -
diamine:2-oxoglutarate aminotransferase | Biotinyl-5'-AMP <-> AMP + Holo-[carboxylase] | cytoplasm | - | Unassigned | -

Subsystem: Biotin metabolism